Organism: Mus musculus

Ligands in cell-cell communication lists:
- Gdf15 (Growth/differentiation factor 15): listed by CellTalkDB, ConnectomeDB2025, LIANA mouse consensus; PMID 28846098, 28846097, 28846099, 28953886

Receptor: Gfral
Protein name: GDNF family receptor alpha-like